ORMDL, CG14577 gene product from transcript CG14577-RA (Drosophila melanogaster)

Lipid-related gene in the LIPID MAPS Proteome Database (LMP009072). Gene ID 40404. UniProt Q9VP04.

Synonyms: CG14577; Dmel\CG14577
Map Location: 78E1-78E1
GO component: endoplasmic reticulum membrane (ISS); integral component of membrane (IEA)
Domains: ORMDL family